A biochemical reaction

## Equation
S-Adenosyl-L-methionine + Dihydrosterigmatocystin <=> S-Adenosyl-L-homocysteine + Dihydro-O-methylsterigmatocystin

## Compounds
  S-Adenosyl-L-methionine (C00019, C15H22N6O5S)
  S-Adenosyl-L-homocysteine (C00021, C14H20N6O5S)
  Dihydro-O-methylsterigmatocystin (C03944, C19H16O6)
  Dihydrosterigmatocystin (C20445, C18H14O6)

## Substrate-product pairs
  S-Adenosyl-L-methionine / S-Adenosyl-L-homocysteine (RC00003)
  Dihydro-O-methylsterigmatocystin / Dihydrosterigmatocystin (RC00392)

## Pathways
  Aflatoxin biosynthesis (map00254)
  Metabolic pathways (map01100)
  Biosynthesis of secondary metabolites (map01110)

The reaction described above: S-adenosyl-L-methionine:dihydrosterigmatocystin 8-O-methyltransferase
KEGG reaction R10307

## Enzymes
  sterigmatocystin 8-O-methyltransferase (EC 2.1.1.110)

## Orthologs
  sterigmatocystin 8-O-methyltransferase (OMTA, K17650)

## Cross-references
  RHEA: 35770
